YNCH0002C (SGD:S000006758)
GO-CAM causal activity model. Organism: Saccharomyces cerevisiae S288C.

Annotated activities:
- YNCH0002C acts in translational elongation [curator inference: PMID 9023104]
- YNCH0002C has triplet codon-amino acid adaptor activity [match to sequence model: PMID 9023104]
Other statements:
- YNCH0002C (located in cytosol) [curator inference: PMID 9023104]